Dopamine quinone <=> 2-Descarboxy-cyclo-dopa
KEGG reaction R08833

Equation:
Dopamine quinone <=> 2-Descarboxy-cyclo-dopa

Compounds:
- Dopamine quinone (C17755, C8H9NO2)
- 2-Descarboxy-cyclo-dopa (C17756, C8H9NO2)

Substrate-product pairs:
- Dopamine quinone / 2-Descarboxy-cyclo-dopa (RC02355)

Pathways:
- Betalain biosynthesis (map00965)

Comment:
- spontaneous

References:
- Schliemann W et al. The decisive step in betaxanthin biosynthesis is a spontaneous reaction1 Plant Physiol 119:1217-32 (1999) PMID:10198080
